Kinase: Src (SRC proto-oncogene, non-receptor tyrosine kinase)
Species: Rattus norvegicus
Database: PhosphoSitePlus kinase-substrate dataset
Notation: residue and position, then seven residues on each side, with modifiable residues in lower case

Substrates (38):
- Adam17 (ADAM metallopeptidase domain 17): Y702 DKKLDKQyESLSLFH (in vivo, human kinase); Y702 DKKLDKQyESLSLFH (in vivo)
- Arrb1 (arrestin, beta 1): Y54 yLKERRVyVTLTCAF in Arrestin_N (in vivo and in vitro, human kinase)
- Bcar1 (BCAR1 scaffold protein, Cas family member): Y485 RPGPGTLyDVPRERV (in vitro, chicken kinase); Y169 PSPATDLyQVPPGPG (in vitro, chicken kinase); Y132 SKTQQGLyQAPGPNP (in vitro, chicken kinase); Y347 APGSQDIyDVPPVRG (in vitro, chicken kinase); Y277 GSPAQDIyQVPPSAG (in vitro, chicken kinase); Y414 SVIDDGVyAVPPPAE (in vitro, chicken kinase); Y226 SKTQQGLyQAPGPNP (in vitro, chicken kinase); Y385 RDPLLDVyDVPPSVE (in vitro, chicken kinase); Y238 SQAEQDEyDTPRHLL (in vitro, chicken kinase); Y391 RPGPGTLyDVPRERV (in vitro, chicken kinase); Y196 AGTGHDIyQVPPSLD (in vitro, chicken kinase); Y404 PSNHHSVyDVPPSVS (in vitro, chicken kinase); Y365 NQYGQEVyDTPPMAV (in vitro, chicken kinase); Y310 PSNHHSVyDVPPSVS (in vitro, chicken kinase); Y290 AGTGHDIyQVPPSLD (in vitro, chicken kinase); Y183 GSPAQDIyQVPPSAG (in vitro, chicken kinase); Y271 NQYGQEVyDTPPMAV (in vitro, chicken kinase); Y508 SVIDDGVyAVPPPAE (in vitro, chicken kinase); Y332 SQAEQDEyDTPRHLL (in vitro, chicken kinase); Y253 APGSQDIyDVPPVRG (in vitro, chicken kinase); Y291 RDPLLDVyDVPPSVE (in vitro, chicken kinase); Y263 PSPATDLyQVPPGPG (in vitro, chicken kinase); Y508 SVIDDGVyAVPPPAE (in vivo)
- Cacna1c (calcium voltage-gated channel subunit alpha1 C): Y2148 PEDESCVyALGRGRS (in vivo and in vitro, human kinase); Y1787 STFTPSSySSTGSNA in CAC1F_C (in vivo); Y1738 LFGNHVSyYQSDSRS in CAC1F_C (in vivo)
- Calm3 (calmodulin 3): Y100 FDkDGNGyIsAAELR in EF-hand_7 (in vitro, human kinase); Y139 DGDGQVNyEEFVQMM in EF-hand_7 (in vitro, human kinase)
- Cav1 (caveolin 1): Y14 VDsEGHLyTVPIREQ (in vivo)
- Celf2 (CUGBP, Elav-like family member 2): Y39 LKELFEPyGAVYQIN in RRM_1 (in vivo and in vitro, human kinase)
- Clcn3 (Cl-/H+ antiporter 3): Y284 FSLEEVSyYFPLKTL in Voltage_CLC (in vivo, human kinase)
- Dnm1 (dynamin 1): Y597 NTEQRNVykDYRQLE in PH (in vitro, human kinase); Y231 LLPLRRGyIGVVNRS in Dynamin_M (in vitro, human kinase); Y597 NTEQRNVykDYRQLE in PH (in vivo); Y231 LLPLRRGyIGVVNRS in Dynamin_M (in vivo)
- Dnm2 (dynamin 2): Y597 NTEQRNVykDLRQIE in PH (in vivo); Y231 LLPLRRGyIGVVNRS in Dynamin_M (in vivo)
- Egfr (epidermal growth factor receptor): Y870 LGAEEKEyHAEGGKV in PK_Tyr_Ser-Thr (in vivo)
- Flot2 (flotillin 2): Y163 DVyDKVDyLSSLGKT in Band_7 (in vivo, human kinase)
- Gabrg2 (gamma-aminobutyric acid type A receptor subunit gamma 2): Y411 LQERDEEyGyECLDG in Neur_chan_memb (in vitro); Y413 ERDEEyGyECLDGKD in Neur_chan_memb (in vitro)
- Git1 (GIT ArfGAP 1): Y554 ELEDDAIySVHVPAG (in vivo); Y293 EELAMDVyDEVDRRE in GIT_SHD (in vivo)
- Gja1 (gap junction protein, alpha 1): Y265 kDCGsPkyAyFNGCS (in vivo and in vitro, human kinase); Y247 VKGRsDPyHATTGPL (in vivo and in vitro, human kinase); Y265 kDCGsPkyAyFNGCS (in vivo and in vitro)
- Gria2 (glutamate ionotropic receptor AMPA type subunit 2): Y869 NsQNFATykEGyNVy (in vitro, human kinase); Y873 FATykEGyNVyGIEs (in vitro, human kinase); Y876 ykEGyNVyGIEsVkI (in vitro, human kinase); Y876 ykEGyNVyGIEsVkI (in vivo)
- Grin2b (glutamate ionotropic receptor NMDA type subunit 2B): Y1336 RFMDGsPyAHMFEMP in NMDAR2_C (in vivo); Y1472 GSSNGHVyEKLssIE in NMDAR2_C (in vivo)
- Igf2bp1 (insulin-like growth factor 2 mRNA binding protein 1): Y396 SVTGAAPyGSFMQAP (in vivo, human kinase)
- Kcnb1 (potassium voltage-gated channel subfamily B member 1): Y814 FLRPNCVysSEGLTG (in vivo, human kinase); Y690 LLPSLGLyHDPLRNR (in vivo, human kinase); Y128 YWGIDEIyLESCCQA in BTB_2 (in vivo, human kinase); Y128 YWGIDEIyLESCCQA in BTB_2 (in vitro, chicken kinase)
- Kcnq3 (potassium voltage-gated channel subfamily Q member 3): Y67 VKRNNAKyRRIQTLI (in vivo); Y349 IQAAWRYyATNPNRL (in vivo)
- L1cam (L1 cell adhesion molecule): Y1153 KRSKGGKysVKDKED in Bravo_FIGEY (in vivo, mouse kinase)
- Ntrk2 (neurotrophic receptor tyrosine kinase 2): Y706 DVyStDyyRVGGHTM in PK_Tyr_Ser-Thr (in vitro, human kinase); Y705 RDVyStDyyRVGGHT in PK_Tyr_Ser-Thr (in vitro, human kinase)
- Pag1 (phosphoprotein membrane anchor with glycosphingolipid microdomains 1): Y314 EEEISAMysSVNKPG in PAG (in vivo and in vitro)
- Panx1 (Pannexin 1): Y308 KtDVLKVyEILPTFD (in vivo)
- Pdpk1 (3-phosphoinositide dependent protein kinase-1): Y379 DEDCyGNyDNLLSQF (in vitro); Y9 ARTTSQLyDAVPIQS (in vitro); Y376 SEDDEDCyGNyDNLL (in vitro)
- Plcg1 (phospholipase C, gamma 1): Y1253 EGsFEARyQQPFEDF (in vitro, human kinase); Y783 EGRNPGFyVEANPMP (in vitro, human kinase)
- Prag1 (PEAK1 related kinase activating pseudokinase 1): Y391 AVQPEPIyAESAKRK (in vivo, human kinase)
- Prkcd (protein kinase C, delta): Y311 TPETVGIyQGFEKKT (in vivo and in vitro, human kinase); Y64 STFDAHIyEGRVIQI (in vivo, human kinase); Y628 KVKSPSDySNFDPEF in Pkinase_C (in vivo, human kinase); Y332 IPDNNGTyGKIWEGS (in vitro, human kinase); Y565 IRVDTPHyPRWITKE in Pkinase (in vivo, human kinase); Y372 ELKGKERyFAIKYLK in Pkinase (in vivo, human kinase); Y311 TPETVGIyQGFEKKT (in vivo and in vitro); Y332 IPDNNGTyGKIWEGS (in vitro)
- Prkci (protein kinase C, iota): Y265 RVIGRGSyAKVLLVR in Pkinase (in vivo and in vitro, human kinase); Y280 LKKTDRIyAMKVVKK in Pkinase (in vitro, human kinase); Y334 RLFFVIEyVNGGDLM in Pkinase (in vitro, human kinase)
- Ptk2 (protein tyrosine kinase 2): Y397 SVSETDDyAEIIDEE (in vivo, human kinase); Y928 DRSNDKVyENVTGLV in Focal_AT (in vitro)
- Rock2 (Rho-associated coiled-coil containing protein kinase 2): Y722 LADKNKIyESIEEAK (in vitro, human kinase)
- Rps6kb1 (ribosomal protein S6 kinase B1): Y62 DHGGVGPyELGMEHC (in vitro, human kinase)
- Smad1 (SMAD family member 1): S468 HNPISsVs_______ (in vivo)
- Sptan1 (spectrin, alpha, non-erythrocytic 1): Y1176 AVQQQEVyGMMPRDE (in vitro)
- Src (SRC proto-oncogene, non-receptor tyrosine kinase): Y419 RLIEDNEyTARQGAk in PK_Tyr_Ser-Thr (in vitro, human kinase); Y530 FTSTEPQyQPGENL_ (in vitro)
- Syn1 (synapsin I): Y301 VVALTkTyATAEPFI in Synapsin_C (in vivo)
- Tlr3 (toll-like receptor 3): Y760 EQFEYTAyIIHAQKD in TIR (in vitro, human kinase); Y760 EQFEYTAyIIHAQKD in TIR (in vivo, mouse kinase)
- Trpv6 (transient receptor potential cation channel, subfamily V, member 6): Y201 YRPHNLIyyGEHPLS (in vivo, human kinase); Y202 RPHNLIyyGEHPLSF (in vivo, human kinase)
